Methiuron
KEGG compound C19086

Properties:
Formula: C10H14N2S
Exact mass: 194.0878
Mol weight: 194.2966

Classification:
Pesticides > Obsolete pesticides > Herbicides > Phenylurea herbicides

Cross-references:
CAS: 21540-35-2
PubChem: 124489758
ChEBI: 82209
